Organism: Mus musculus
Source: PhosphoSitePlus regulatory sites

Modified sites with a known effect (3):
- S409 phosphorylation: IQYRKPLsSREGFGR | domain Neur_chan_memb | function: activity, induced; receptor desensitization, altered | note: reduces rate of receptor internalization | PMID 10195104; 1323140
- S410 phosphorylation: QYRKPLSsREGFGRG | domain Neur_chan_memb | function: activity, induced | PMID 10195104
- S434 phosphorylation: GRIRRRAsQLKVKIP | domain Neur_chan_memb | function: receptor desensitization, altered | note: GABRB3 S432 demonstrated to play no noticeable role in the desensitization via PKA. | PMID 14684872

Protein: Gabrb1 (gamma-aminobutyric acid type A receptor subunit beta 1)
Protein type: Channel, chloride; Channel, ligand-gated; Membrane protein, integral; Membrane protein, multi-pass; Transporter; Transporter, ion channel
UniProt: P50571
